Text mining of the figure suggests these Homo sapiens genes: IL2, TIMP2, LIF, PDGFC, FGF5, CDH10, ATP23, ABCC2, KDR, GRINA, SLC2A1, IP6K2, TRA, BIRC3, HMOX1, AHNAK, GLS, TANK, CASP4, BIK, NUDT13, ASNS, TMSB4X, DDIT4, DNAJC6, CITED2, HNF1A, SP1, NFATC1, ESR1, SREBF1, FBXW7, WEE1, ERG, DDIT3, MYC, NTHL1, ID3, ATF4, KDM1A, BTG1, PCNA, BRCA1, CBX3, E2F4, TRIM28, TRIM33, ERCC6, TBL1X, ASB9, DNTT, HMGB3, MAML2

Caption: Merged Networks (Core of #1 Overlapping Networks). 18 networks were found to be correlated with the differentially gene expression induced by Cu-TA treatment. This shows the core of #1 overlapping networks merged into a single network.
Paper: Next generation sequencing and functional pathway analysis to understand the mechanism of action of copper-tolfenamic acid against pancreatic cancer cells. Myrna Hurtado, et al. Process Biochem. ;89:155-164. PMC7384693, Fig. 1
Pathway figure: Merged Networks (Core of #1 Overlapping Networks)
